Organism: Homo sapiens
Source: Membranome, side

Members (191):
ACSL1, ACSL3, ACSL4, ACSL6, ALG1, ALG11, ALG14, ALG5, ANKLE2, ARLN, ARMC10, ASB11, ATP6AP2, BOK, C2CD2L, CANX, CCDC47, CLGN, CYB5R1, CYB5R3, CYP17A1, CYP19A1, CYP1A1, CYP1A2, CYP1B1, CYP20A1, CYP21A2, CYP26A1, CYP26B1, CYP26C1, CYP2A13, CYP2A6, CYP2A7, CYP2B6, CYP2C18, CYP2C19, CYP2C8, CYP2C9, CYP2D6, CYP2E1, CYP2F1, CYP2J2, CYP2R1, CYP2S1, CYP2W1, CYP39A1, CYP3A4, CYP3A43, CYP3A5, CYP3A7
CYP46A1, CYP4A11, CYP4A22, CYP4B1, CYP4F11, CYP4F12, CYP4F2, CYP4F22, CYP4F3, CYP4F8, CYP4V2, CYP4X1, CYP4Z1, CYP4Z2P, CYP51A1, CYP7A1, CYP7B1, CYP8B1, DDOST, DHRS7C, DNAJC1, DNAJC14, EIF2AK3, EMC1, EMC10, EMC7, EPHX1, ERLN, ERN1, ERN2, ESYT1, ESYT2, ESYT3, EVA1A, FATE1, FKBP11, FNDC3B, GDPD1, ILDR2, LCTL, LMAN1, LMAN1L, LMAN2L, LPGAT1, LRIT1, MIA2, MIA3, MLEC, MOXD1, NCLN
NOMO1, NOMO2, NOMO3, OST4, PDZD8, PGRMC1, PIGK, PIGL, PIGT, PIGX, PNPLA6, PNPLA7, POR, PPM1L, PTGFRN, PTGIS, RDH10, RDH11, RIC3, RNF122, RNF128, RNF13, RNF133, RPN1, RRBP1, SARAF, SEL1L, SELENOK, SELENOS, SELENOT, SEZ6L, SEZ6L2, SGPL1, SHISA2, SHISA3, SHISA5, SIGMAR1, SMIM14, SMIM30, SPAST, SPTLC1, SPTLC2, SPTLC3, SPTSSA, SPTSSB, SRPRB, SSR1, SSR2, SSR4, STIM1
STIM2, STRIT1, SUCO, TAPBP, TAPBPL, TEX264, TMED4, TMED5, TMED6, TMED7, TMED9, TMEM132A, TMEM68, TMX1, TMX3, TMX4, TRIQK, UGT1A1, UGT1A10, UGT1A3, UGT1A4, UGT1A5, UGT1A6, UGT1A7, UGT1A8, UGT1A9, UGT2A1, UGT2A2, UGT2A3, UGT2B10, UGT2B11, UGT2B15, UGT2B17, UGT2B28, UGT2B4, UGT2B7, UGT3A1, UGT3A2, UGT8, UPK3A, ZNRF4

Category: lumenal side